FAM111B
Organism: Homo sapiens
Identifier: Q6SJ93
Protein name: Serine protease FAM111B

Regulation collected from pathway and interaction resources:
FOXP3 (Forkhead box protein P3) regulates transcription of FAM111B [HTRIdb; PMID 20554955]
Binding partners, no direction known: SET [HINT, HuRI, IntAct; PMID 33961781, 25416956]

Intercellular roles and location: intracellular